Relations of Homo sapiens MIR4642 in Comparative Toxicogenomics Database, through Pathway Commons

MIR4642 is affected by chromium(6+) [PMID 35101437].